Published model iMP429_fixed: Vitamins and Cofactor Biosynthesis
Organism: an organism that the file does not name
1 reaction and 1 gene.
The model file names no subsystems; reactions are grouped by the subsystem or pathway that their identifiers have in BiGG, VMH, KEGG or MetaCyc, so a group may be only a fragment of its pathway.

- D-4'-Phosphopantothenate + CTP + L-Cysteine => N-((R)-4-Phosphopantothenoyl)-L-cysteine + CDP + H+ + phosphate in the cytosol. phosphopantothenate cysteine ligase (EC 6.3.2.5), encoded by stu0789.